Drug: Antimony potassium tartrate (USP)
KEGG drug D02959

Properties:
- Formula: C8H4O12Sb2. 2K. 3H2O
- Exact mass: 665.7370
- Mol weight: 667.87

Efficacy:
- Antischistosomal

Comment:
- Antimony compound
- Same as: C11340

Cross-references:
- CAS: 28300-74-5
- PubChem: 17397116
- ChEBI: 2761
- NIKKAJI: J365.136C
